MNXR130340: reaction in the MetaNetX namespace

Reaction: dibekacin + ATP = Dibekacin phosphate + ADP
Not balanced or not checked.
EC numbers: 2.7.1

The same reaction in each source database:
- SABIO-RK 11242: ATP + Dibekacin = ADP + Dibekacin phosphate
